COMMD10 (COMM domain containing 10)
Signalling relations curated in SPIKE. Organism: Homo sapiens.

Interacts with: COMMD1 [PMID 15799966]